Organism: Homo sapiens
Source: Surfaceome, subclasses

Members (282):
- ACKR1, ACKR2, ACKR3, ACKR4, ADORA1, ADORA2A, ADORA2B, ADRA1A, ADRA1B, ADRA1D, ADRA2A, ADRA2B, ADRA2C, ADRB1, ADRB2, ADRB3, AGTR1, AGTR2, APLNR, AVPR1A, AVPR1B, AVPR2, BDKRB1, BDKRB2, BRS3, C3AR1, C5AR1, C5AR2, CCKAR, CCKBR, CCR1, CCR10, CCR3, CCR4, CCR6, CCR7, CCR8, CCR9, CCRL2, CHRM1, CHRM2, CHRM3, CHRM4, CHRM5, CMKLR1, CMKLR2, CNR1, CNR2, CX3CR1, CXCR1
- CXCR2, CXCR3, CXCR4, CXCR5, CXCR6, CYSLTR1, CYSLTR2, DRD1, DRD2, DRD3, DRD4, DRD5, EDNRA, EDNRB, F2R, F2RL1, F2RL2, F2RL3, FFAR1, FFAR2, FFAR3, FFAR4, FPR1, FPR2, FPR3, FSHR, GALR1, GALR2, GALR3, GHSR, GNRHR, GNRHR2, GPBAR1, GPER1, GPR101, GPR119, GPR12, GPR132, GPR139, GPR141, GPR142, GPR146, GPR148, GPR15, GPR150, GPR151, GPR152, GPR153, GPR161, GPR162
- GPR17, GPR171, GPR173, GPR174, GPR176, GPR18, GPR182, GPR183, GPR19, GPR20, GPR21, GPR22, GPR25, GPR26, GPR27, GPR3, GPR31, GPR32, GPR33, GPR34, GPR35, GPR37, GPR37L1, GPR39, GPR4, GPR42, GPR45, GPR50, GPR52, GPR55, GPR6, GPR61, GPR62, GPR63, GPR65, GPR68, GPR75, GPR78, GPR82, GPR83, GPR84, GPR85, GPR87, GPR88, GRPR, HCAR1, HCAR2, HCAR3, HCRTR1, HCRTR2
- HRH1, HRH2, HRH3, HRH4, HTR1A, HTR1B, HTR1D, HTR1E, HTR1F, HTR2A, HTR2B, HTR2C, HTR4, HTR5A, HTR6, HTR7, KISS1R, LGR4, LGR5, LGR6, LHCGR, LPAR1, LPAR2, LPAR3, LPAR4, LPAR5, LPAR6, LTB4R, LTB4R2, MAS1, MAS1L, MC1R, MC2R, MC3R, MC4R, MC5R, MCHR1, MCHR2, MLNR, MRGPRD, MRGPRE, MRGPRF, MRGPRG, MRGPRX1, MRGPRX2, MRGPRX3, MRGPRX4, MTNR1A, MTNR1B, NMBR
- NMUR1, NMUR2, NPBWR1, NPBWR2, NPFFR1, NPFFR2, NPSR1, NPY1R, NPY2R, NPY4R, NPY5R, NPY6R, NTSR1, NTSR2, OPN1LW, OPN1MW, OPN1SW, OPN3, OPN4, OPN5, OPRD1, OPRK1, OPRL1, OPRM1, OXER1, OXGR1, OXTR, P2RY1, P2RY10, P2RY11, P2RY12, P2RY13, P2RY14, P2RY2, P2RY4, P2RY6, P2RY8, PRLHR, PROKR1, PROKR2, PTAFR, PTGDR, PTGDR2, PTGER1, PTGER2, PTGER3, PTGER4, PTGFR, PTGIR, QRFPR
- RGR, RHO, RRH, RXFP1, RXFP2, RXFP3, RXFP4, S1PR1, S1PR2, S1PR3, S1PR4, S1PR5, SSTR1, SSTR2, SSTR3, SSTR4, SSTR5, SUCNR1, TAAR1, TAAR2, TAAR5, TAAR6, TAAR8, TAAR9, TACR1, TACR2, TACR3, TBXA2R, TRHR, TSHR, UTS2R, XCR1

Category: GPCR;Rhodopsin